Caption: Acinetobacter baumannii uses different mechanisms to evade the innate immune response. ① Hepta-acylation of lipid A in lipooligosaccharide (LOS) fortifies the outer membrane (OM) and protects A. baumannii from cationic antimicrobial peptides (AMPs), colistin, and lysozyme. ② Highly hydrophilic and negatively charged capsular polysaccharides (CPS) hinder interactions with negatively charged surfaces of neutrophils and macrophages; the capsule is also a barrier which protects against complement-mediated killing, lysozyme degradation, and reactive oxygen species (ROS). ③ Outer membrane protein A (OmpA) interacts with factor H (FH), thereby inhibiting the complement-mediated killing; OmpA induces ROS production and the death of dendritic cells (DCs). ④ CipA forms a complex with plasminogen/plasmin, which degrades the complement component C3b; CipA and ⑤ the protein killing factor (PKF) serine protease inhibit the alternative complement pathway. ⑥ The type II secretion system (T2SS) contributes to serum resistance, and it probably participates in CipA and PKF serine protease secretion. ⑦ Surface-exposed phospholipids are potential activators of the alternative complement pathway. The Mla system prevents the accumulation of phospholipids in the outer leaflet of the OM. ⑧ Phenylacetate, a derivative of phenylalanine and neutrophil attractant, is removed from the bacterial cell by conversion to acetyl-coenzyme A (CoA) and succinyl-CoA. ⑨ Enhanced catalase activity enables A. baumannii to survive in macrophages in the presence of ROS. ⑩ A. baumannii can spread during infection using neutrophils and macrophages.
Paper: Mechanisms Protecting Acinetobacter baumannii against Multiple Stresses Triggered by the Host Immune Response, Antibiotics and Outside-Host Environment. Soroosh Monem, et al. Int J Mol Sci. 2020 Aug;21(15):5498. PMC7432025, F1
Pathway figure: Acinetobacter baumannii uses different mechanisms to evade the innate immune response
